MNXR196884: reaction in the MetaNetX namespace

Reaction: indoxyl sulfate (MNXM1100601) + adenosine 3',5'-bisphosphate (MNXM1103458) + H(+) (MNXM1) = 3'-phosphoadenylyl sulfate (MNXM1104555) + indolin-3-one (MNXM1368772)
Mass and charge balanced.
Compounds:
- indoxyl sulfate (MNXM1100601; chebi:144643), C8H6NO4S, charge -1, SMILES O=S(=O)([O-])OC1=CNC2=C1C=CC=C2
- adenosine 3',5'-bisphosphate (MNXM1103458; chebi:58343), C10H11N5O10P2, charge -4, SMILES NC1=NC=NC2=C1N=CN2[C@@H]1O[C@H](COP(=O)([O-])[O-])[C@@H](OP(=O)([O-])[O-])[C@H]1O
- H(+) (MNXM1; mnx:PROTON), H, charge 1, SMILES [H+]
- 3'-phosphoadenylyl sulfate (MNXM1104555; chebi:58339), C10H11N5O13P2S, charge -4, SMILES NC1=NC=NC2=C1N=CN2[C@@H]1O[C@H](COP(=O)([O-])OS(=O)(=O)[O-])[C@@H](OP(=O)([O-])[O-])[C@H]1O
- indolin-3-one (MNXM1368772; chebi:51628), C8H7NO, charge 0, SMILES O=C1CNC2=C1C=CC=C2

The same reaction in each source database:
- ModelSEED rxn48046: 3-phosphoadenylylsulfate + Indoxyl = Adenosine 3-5-bisphosphate + H+ + indol-3-yl sulfate
